ABRAXAS2 (family with sequence similarity 175, member B)
Signalling relations curated in SPIKE. Organism: Homo sapiens.

Interacts with: SMURF2 (Y2H) [PMID 15231748]; BABAM2 (Y2H) [PMID 17145710, 17353931]